SIAH1
Type: protein
Organism: Homo sapiens
Identifier: Q8IUQ4
Protein name: E3 ubiquitin-protein ligase SIAH1

Targets:
- SIAH1 is a component of SCF(TBL1) (complex). PMID 20181957
- SIAH1 destabilizes HIPK2 by polyubiquitination. PMID 18536714
- SIAH1 destabilizes JADE1 by polyubiquitination. PMID 23001567
- SIAH1 destabilizes KHDRBS3 by polyubiquitination. PMID 15163637
- SIAH1 up-regulates NOTCH (protein family) by relocalization. PMID 20940030
- SIAH1 up-regulates NOTCH1 by relocalization. PMID 20940030
- SIAH1 down-regulates the quantity of HIPK2 by ubiquitination. PMID 18536714
- SIAH1 down-regulates NUMB by ubiquitination. PMID 11752454
- SIAH1 down-regulates SNCAIP by ubiquitination. PMID 16174773
- SIAH1 destabilizes YBX1 by ubiquitination at Lys304. PMID 35273154